Organism: Homo sapiens
Source: CORUM
Cell line: HEK293 cells
Purification: coimmunoprecipitation; western blot
Reference: PMID 20956560

Subunits (3):
- RAF1 (Raf-1 proto-oncogene, serine/threonine kinase): RAF proto-oncogene serine/threonine-protein kinase
- MAP2K1 (mitogen-activated protein kinase kinase 1): Dual specificity mitogen-activated protein kinase kinase 1
- NEK10 (NIMA related kinase 10): Serine/threonine-protein kinase Nek10

Complex: MAP2K1-NEK10-RAF1 complex
Nek10 mediates G2/M cell cycle arrest and MEK1 autoactivation via autophosphorylation in response to UV irradiation. Nek10 is physically associated with Raf-1 and the dual-specificity kinases MEK1 and MEK2 are activated by phosphorylation by the serine/threonine kinase Raf-1 (PMID: 20956560).
Synonyms: MEK autoactivation complex
Functions: protein serine/threonine kinase activity; response to UV; mitogen-activated protein kinase kinase binding; protein serine/threonine kinase binding; regulation of cell cycle G2/M phase transition
Disease: Nek10 mutations are involved in several human cancers (PMID: 20956560).
Drugs: The effect of Nek10 expression on ERK1/2 activation was dependent on MEK1/2 activity, as it was sensitive to the pretreatment of cells with the MEK1/2 inhibitor U0126 (PMID: 20956560).
